Selenium
Caenorhabditis elegans, Comparative Toxicogenomics Database, MeSH D012643

Interactions in context:
- Selenium inhibits the reaction [Lead results in decreased expression of CEH-14 mRNA] (PMID 23638060)
- GLRX-21 mutant form results in increased susceptibility to Selenium (PMID 20833709)
- GLRX-21 protein inhibits the reaction [Glutathione results in decreased susceptibility to Selenium] (PMID 20833709)
- Selenium inhibits the reaction [Lead results in decreased expression of TAX-2 mRNA] (PMID 23638060)
- Selenium inhibits the reaction [Lead results in decreased expression of TAX-4 mRNA] (PMID 23638060)
- Selenium inhibits the reaction [Lead results in decreased expression of TTX-1 mRNA] (PMID 23638060)

Effects on cell and tissue processes:
- Selenium inhibits the reaction [Lead results in decreased locomotory behavior] (PMID 23638060)
